L-proline biosynthesis in Rattus norvegicus (Rat)

Class: Amino-acid biosynthesis

Sub-pathway: L-glutamate 5-semialdehyde from L-ornithine
Step 1 of 1: Ornithine aminotransferase, mitochondrial, gene Oat, UniProt P04182, EC 2.6.1.13
  L-ornithine + 2-oxoglutarate <=> L-glutamate 5-semialdehyde + L-glutamate [RHEA:25160]
  Cofactors: pyridoxal 5'-phosphate
  Location: Mitochondrion matrix
  Function: Catalyzes the reversible interconversion of L-ornithine and 2-oxoglutarate to L-glutamate semialdehyde and L-glutamate.
  Evidence for the pathway: by similarity

Sub-pathway: L-proline from L-glutamate 5-semialdehyde
Step 1 of 1: Pyrroline-5-carboxylate reductase 2, gene Pycr2, UniProt Q6AY23, EC 1.5.1.2
  (S)-1-pyrroline-5-carboxylate + NADPH + 2 H(+) => L-proline + NADP(+) [RHEA:14109]
  (S)-1-pyrroline-5-carboxylate + NADH + 2 H(+) => L-proline + NAD(+) [RHEA:14105]
  Location: Cytoplasm. Mitochondrion
  Function: Oxidoreductase that catalyzes the last step in proline biosynthesis, which corresponds to the reduction of pyrroline-5-carboxylate to L-proline using NAD(P)H. At physiologic concentrations, has higher specific activity in the presence of NADH. Involved in cellular response to oxidative stress. In some cell types, such as erythrocytes, its primary function may be the generation of NADP(+).
Step 1 of 1: Pyrroline-5-carboxylate reductase 3, gene Pycr3, UniProt Q5PQJ6, EC 1.5.1.2
  (S)-1-pyrroline-5-carboxylate + NADPH + 2 H(+) => L-proline + NADP(+) [RHEA:14109]
  (S)-1-pyrroline-5-carboxylate + NADH + 2 H(+) => L-proline + NAD(+) [RHEA:14105]
  Location: Cytoplasm
  Function: Oxidoreductase that catalyzes the last step in proline biosynthesis, which corresponds to the reduction of pyrroline-5-carboxylate (P5C) to L-proline using NAD(P)H. Proline is synthesized from either glutamate or ornithine; both are converted to P5C, and then to proline via pyrroline-5-carboxylate reductases (PYCRs). PYCR3 is exclusively linked to the biosynthesis of proline from ornithine.
  Evidence for the pathway: by similarity
